MNXR193357: reaction in the MetaNetX namespace

Reaction: dodecanoyl-CoA (MNXM1092909) + a holo-[acyl carrier protein] domain within a fatty acid synthase (MNXM1096808) = dodecanoyl-pantetheine-4-phosphoryl-serine residue (MNXM726233) + CoA (MNXM727276)
Mass and charge balanced.
Compounds:
- dodecanoyl-CoA (MNXM1092909; chebi:57375), C33H54N7O17P3S, charge -4, SMILES CCCCCCCCCCCC(=O)SCCNC(=O)CCNC(=O)[C@H](O)C(C)(C)COP(=O)([O-])OP(=O)([O-])OC[C@H]1O[C@@H](N2C=NC3=C2N=CN=C3N)[C@H](O)[C@@H]1OP(=O)([O-])[O-]
- a holo-[acyl carrier protein] domain within a fatty acid synthase (MNXM1096808; metacycM:Holo-Fatty-Acid-Synthase-ACPs), C14H25N3O8PS*2, charge -1, SMILES [*]N[C@@H](COP(=O)([O-])OCC(C)(C)[C@@H](O)C(=O)NCCC(=O)NCCS)C([*])=O
- dodecanoyl-pantetheine-4-phosphoryl-serine residue (MNXM726233; chebi:65264), C26H47N3O9PS*2, charge -1, SMILES [*]N[C@@H](COP(=O)([O-])OCC(C)(C)[C@@H](O)C(=O)NCCC(=O)NCCSC(=O)CCCCCCCCCCC)C([*])=O
- CoA (MNXM727276; chebi:57287), C21H32N7O16P3S, charge -4, SMILES CC(C)(COP(=O)([O-])OP(=O)([O-])OC[C@H]1O[C@@H](N2C=NC3=C2N=CN=C3N)[C@H](O)[C@@H]1OP(=O)([O-])[O-])[C@@H](O)C(=O)NCCC(=O)NCCS
EC numbers: 2.3.1

The same reaction in each source database:
- MetaCyc RXN-21717: a dodecanoyl-[acp domain within a fatty acid synthase] + coenzyme A => lauroyl-CoA + a holo-[acyl carrier protein] domain within a fatty acid synthase
